Pathway figure: HIF-1–mediated reprogramming of the glucose metabolic pathway from the mitochondrial oxidative phosphorylation to glycolysis, which is the so-called ‘Warburg effect’
Paper: Hypoxia-inducible factor 1–mediated characteristic features of cancer cells for tumor radioresistance. Hiroshi Harada. J Radiat Res. 2016 Aug;57(Suppl 1):i99-i105. PMC4990106, F2
Candidate Homo sapiens genes, from OCR of the figure and alias matching: HIF1A, BNIP3, PDK1

Caption: HIF-1–mediated reprogramming of the glucose metabolic pathway from the mitochondrial oxidative phosphorylation to glycolysis, which is the so-called ‘Warburg effect’. The reprogramming coupled with the activation of the pentose phosphate pathway (PPP) induces radioresistance of cancer cells.
